Propanoate metabolism in Lactococcus cremoris subsp. cremoris NZ9000
Subsystem of Koduru2022 - Lactococcus lactis subsp. cremoris NZ9000 (BioModels MODEL2210190009), a genome-scale metabolic model of Lactococcus cremoris subsp. cremoris NZ9000. It holds 6 reactions and 4 genes.

1. ATP:acetate phosphotransferase, EC 2.7.2.1
   ATP + Propionate (n-C3:0) ⇌ ADP + Propanoyl phosphate  (cytoplasm)
   Genes: COBRAProtein19 [LLNZ_RS11465] or COBRAProtein20 [LLNZ_RS11470]

2. Phosphate acetyltransferase, EC 2.3.1.8
   Phosphate + Propanoyl-CoA ⇌ Coenzyme_A + Propanoyl phosphate  (cytoplasm)
   Genes: COBRAProtein490 [LLNZ_RS03960]

3. Methylmalonyl-CoA epimerase, EC 5.1.99.1
   (S)-Methylmalonyl-CoA ⇌ (R)-Methylmalonyl-CoA  (cytoplasm)
   Genes: COBRAProtein377 [LLNZ_RS02885]

4. 2 oxobutanoyl coa phosphotransacetylation
   2 Methylbutanoyl CoA + Phosphate → 2 methylbutanoyl p + Coenzyme_A  (cytoplasm)
   Genes: COBRAProtein490 [LLNZ_RS03960]

5. isovaleryl coa phosphotransacetylation
   Isovaleryl_CoA + Phosphate → Coenzyme_A + isovaleryl_phosphate  (cytoplasm)
   Genes: COBRAProtein490 [LLNZ_RS03960]

6. isobutyryl phosphotransacetylase
   Isobutyryl_CoA + Phosphate → Coenzyme_A + isobutyryl_phosphate  (cytoplasm)
   Genes: COBRAProtein490 [LLNZ_RS03960]